Subunit: SDC1
Organism: Homo sapiens

Complexes listed under this subunit:
1. SDC1, XYLT1 [PDB; PDB:6eje]